EC 2.3.1.49: deacetyl-[citrate-(pro-3S)-lyase] S-acetyltransferase

Reaction catalysed:
- S-acetylphosphopantotheine + holo-[citrate lyase ACP] = acetyl-[citrate lyase ACP] + (R)-4'-phosphopantetheine
Comments:
- Both this enzyme and EC 6.2.1.22 acetylate and activate EC 4.1.3.6.
Class: Transferases (EC 2.-.-.-) > Acyltransferases (EC 2.3.-.-) > Transferring groups other than amino-acyl groups (EC 2.3.1.-)
Rhea reactions: S-acetylphosphopantotheine + holo-[citrate lyase ACP] = acetyl-[citrate lyase ACP] + (R)-4'-phosphopantetheine (RHEA:20393)
